MNXR96341: Biotin synthase (ala-L producing)

Reaction: (4R,5S)-dethiobiotin + L-cysteine = L-alanine + biotin
Not balanced or not checked.
Compounds:
- (4R,5S)-dethiobiotin (MNXM1020; chebi:149473), C10H17N2O3, charge -1, SMILES C[C@@H]1NC(=O)N[C@@H]1CCCCCC(=O)[O-]
- L-cysteine (MNXM738068; chebi:35235), C3H7NO2S, charge 0, SMILES [NH3+][C@@H](CS)C(=O)[O-]
- L-alanine (MNXM1105732; chebi:57972), C3H7NO2, charge 0, SMILES C[C@H]([NH3+])C(=O)[O-]
- biotin (MNXM304; chebi:57586), C10H15N2O3S, charge -1, SMILES O=C([O-])CCCC[C@@H]1SC[C@@H]2NC(=O)N[C@@H]21

The same reaction in each source database:
- BiGG BTS2 (Biotin synthase (ala-L producing)): L-Alanine + Biotin + 2 H+ = L-Cysteine + Dethiobiotin
- ModelSEED rxn10089 (biotin synthase (ala-L producing); BTS2; biotinsynthase-ala-Lproducing): L-Cysteine + Dethiobiotin = L-Alanine + 2 H+ + BIOT
